MNXR121210: N-terminal methionine N(alpha)-acetyltransferase NatC

Reaction: acetyl-CoA + N-terminal L-methionyl-L-tyrosine residue = N-terminal N(alpha)-acetyl-L-methionyl-L-tyrosine residue + CoA
Not balanced or not checked.
EC numbers: 2.3.1.256 (N-terminal methionine N(alpha)-acetyltransferase NatC); 2.3.1.258 (N-terminal methionine N(alpha)-acetyltransferase NatE)

The same reaction in each source database:
- MetaCyc RXN-17858: acetyl-CoA + an N-terminal-L-methionyl-L-tyrosyl-[protein] => an N-terminal Nalpha-acetyl-L-methionyl-L-tyrosyl-[protein] + coenzyme A + H+
